MNXR206513: reaction in the MetaNetX namespace

Reaction: D-Mannose 1-phosphate (MNXM1560677) + ATP (MNXM3) = H(+) (MNXM1) + ADP (MNXM40333) + alpha-D-mannose 1,6-bisphosphate (MNXM737034)
Mass and charge balanced.
Compounds:
- D-Mannose 1-phosphate (MNXM1560677; vmhM:man1p), C6H11O9P, charge -2, SMILES O=P([O-])([O-])OC1O[C@@H](CO)[C@H](O)[C@@H](O)[C@H]1O
- ATP (MNXM3; chebi:30616), C10H12N5O13P3, charge -4, SMILES NC1=NC=NC2=C1N=CN2[C@@H]1O[C@H](COP(=O)([O-])OP(=O)([O-])OP(=O)([O-])[O-])[C@@H](O)[C@H]1O
- H(+) (MNXM1; mnx:PROTON), H, charge 1, SMILES [H+]
- ADP (MNXM40333; chebi:456216), C10H12N5O10P2, charge -3, SMILES NC1=NC=NC2=C1N=CN2[C@@H]1O[C@H](COP(=O)([O-])OP(=O)([O-])[O-])[C@@H](O)[C@H]1O
- alpha-D-mannose 1,6-bisphosphate (MNXM737034; chebi:190127), C6H10O12P2, charge -4, SMILES O=P([O-])([O-])OC[C@H]1O[C@H](OP(=O)([O-])[O-])[C@@H](O)[C@@H](O)[C@@H]1O

The same reaction in each source database:
- VMH RE1508C: ATP + D-Mannose 1-phosphate => h + ADP + D-Mannose 1,6-bisphosphate
